Slc28a2 (MGI:MGI:1913105)
Organism: Mus musculus
Type: Gene Ontology causal activity model

Annotated activities:
- Slc28a2 acts causally upstream of or within purine nucleoside transmembrane transport [author statement supported by traceable reference: PMID 10721696]
- Slc28a2 has purine nucleoside transmembrane transporter activity [direct assay: PMID 10721696]
Other statements:
- Slc28a2 (located in plasma membrane) [sequence similarity: PMID 10721696]